MNXR112363: acetyl-CoA:demethylphosphinothricin N-acetyltransferase

Reaction: acetyl-CoA (MNXM1104266) + Demethylphosphinothricin (MNXM6234) = 2 H(+) (MNXM1) + N-acetyl-demethyl-L-phosphinothricin (MNXM4699) + CoA (MNXM727276)
Mass and charge balanced.
Compounds:
- acetyl-CoA (MNXM1104266; chebi:57288), C23H34N7O17P3S, charge -4, SMILES CC(=O)SCCNC(=O)CCNC(=O)[C@H](O)C(C)(C)COP(=O)([O-])OP(=O)([O-])OC[C@H]1O[C@@H](N2C=NC3=C2N=CN=C3N)[C@H](O)[C@@H]1OP(=O)([O-])[O-]
- Demethylphosphinothricin (MNXM6234; chebi:81414), C4H10NO4P, charge 0, SMILES N[C@@H](CC[PH](=O)O)C(=O)O
- H(+) (MNXM1; mnx:PROTON), H, charge 1, SMILES [H+]
- N-acetyl-demethyl-L-phosphinothricin (MNXM4699; chebi:86401), C6H10NO5P, charge -2, SMILES CC(=O)N[C@@H](CC[PH](=O)[O-])C(=O)[O-]
- CoA (MNXM727276; chebi:57287), C21H32N7O16P3S, charge -4, SMILES CC(C)(COP(=O)([O-])OP(=O)([O-])OC[C@H]1O[C@@H](N2C=NC3=C2N=CN=C3N)[C@H](O)[C@@H]1OP(=O)([O-])[O-])[C@@H](O)C(=O)NCCC(=O)NCCS
EC numbers: 2.3.1.-; 2.3.1.183 (phosphinothricin acetyltransferase)

The same reaction in each source database:
- KEGG R08871 (acetyl-CoA:demethylphosphinothricin N-acetyltransferase): Demethylphosphinothricin + Acetyl-CoA <=> N-Acetyldemethylphosphinothricin + CoA
- MetaCyc RXN-10837: demethyl-L-phosphinothricin + acetyl-CoA => H+ + N-acetyldemethyl-L-phosphinothricin + coenzyme A
- ModelSEED rxn14043 (acetyl-CoA:demethylphosphinothricin N-acetyltransferase; R08871): Acetyl-CoA + Demethylphosphinothricin = CoA + H+ + N-Adpt
